# (GlcA)2 (GlcNAc)2 (L4-en-thrHexA)1
KEGG glycan G07519

[Properties]
- Mass: 950.8
- Composition: (GlcA)2 (GlcNAc)2 (L4-en-thrHexA)1

[Cross-references]
- CCSD
- GlyTouCan: G03618XJ
- JCGGDB: JCGG-STR013260
